MNXR104958: Testosterone sulfate exchange

Reaction: testosterone 17-sulfate [side 1] = testosterone 17-sulfate [side 2]
Mass and charge balanced. Transport between compartments.

The same reaction in each source database:
- BiGG EX_tststerones_e (Testosterone sulfate exchange): Tststerones c [model boundary] = Tststerones c [extracellular]
- BiGG TSTSTERONESte (Sulfonated testosterone transport): Tststerones c [extracellular] = Tststerones c [cytosol]
- VMH TSTSTERONESte: testosterone sulfate [cytosol] => testosterone sulfate [extracellular]
